# Reduced 2,6-dichlorophenolindophenol
KEGG compound C05720
Also called: 2,6-Dichloro-4-[(4-hydroxyphenyl)amino]-phenol

Properties
  Formula: C12H9Cl2NO2
  Exact mass: 269.0010
  Mol weight: 270.11

Cross-references
  PubChem: 8025
  PDB-CCD: RLM[PDBj]
